Integrative analysis of human protein, function and disease networks
Integrative analysis of human protein, function and disease networks. Wei Liu, et al. Sci Rep. 2015;5:14344. PMC4585831, F6

The Disease network and protein-pathway network of topological module 24. Round denotes proteins, diamond denote pathway and ellipse denotes diseases.
